Organism: Homo sapiens
Assembly: Heterotetramer

Components:
IGHG1 (Immunoglobulin heavy constant gamma 1, UniProt P01857), 2 copies
IGLC3 (Immunoglobulin lambda constant 3, UniProt P0DOY3), 2 copies

Reactome: R-HSA-182629
Evidence: biological system reconstruction evidence based on paralogy evidence used in manual assertion (ECO:0005546)
References: PMID 9530559, PMID 20176268

Complex: IgG1 - Ig lambda 3 immunoglobulin complex, constant regions
Complex Portal accession: CPX-6933
Also called: IgG antibody complex

Membrane-bound or secreted glycoprotein produced by B lymphocytes. In the recognition phase of humoral immunity, the membrane-bound immunoglobulins serve as receptors which, upon binding of a specific antigen, trigger the clonal expansion and differentiation of B lymphocytes into immunoglobulin-secreting plasma cells. Secreted immunoglobulins (also known as antibodies) mediate the effector phase of humoral immunity, which results in the elimination of bound antigens. IgG occurs predominantly in secreted form and is responsible for longlasting humoral immunity.

Properties: Immunoglobulins consist of two heavy (H) and two light (L) chain subunits. All subunits both contain extracellular constant and variable domains; the variable domains are omitted from this entry as they are unique to each B cell. The antigen binding site is formed by three regions of sequence variability (the complementarity determining regions, or CDRs) of one heavy chain pairing with the three CDRs of its associated light chain. The variable domains are assembled by a process called V-(D)-J rearrangement and can then be subjected to somatic hypermutations which, after exposure to antigen and selection, allow affinity maturation for a particular antigen. Thus, each immunoglobulin has two antigen binding sites with remarkable affinity for a specific antigen.

Gene Ontology: IgG immunoglobulin complex (GO:0071735); plasma membrane (GO:0005886); adaptive immune response (GO:0002250); antigen binding (GO:0003823); immunoglobulin receptor binding (GO:0034987); B cell receptor signaling pathway (GO:0050853); extracellular space (GO:0005615)